4-coumarate degradation (aerobic) (MetaCyc pathway; reactions matched in BKMS-react)

- 4-coumarate-CoA ligase (EC 6.2.1.12) [Arabidopsis thaliana 4CL1, 4CL2, 4CL3, 4CL4, 4CLL1, 4CLL2, 4CLL3, 4CLL6, 4CLL8]; medium-chain acyl-CoA ligase (EC 6.2.1.2) [Homo sapiens ACSM2A, ACSM2B, ACSF2, ACSL3, ACSL6, ACSM1, ACSM3, ACSM4, ACSM5, ACSM6; Mus musculus Acsf2, Acsl3, Acsl6, Acsm1, Acsm2, Acsm3, Acsm4, Acsm5; Arabidopsis thaliana AAE11, AAE7]; phenylacetate-CoA ligase (EC 6.2.1.30) [Escherichia coli K-12 paaK]: ATP + 4-coumarate + CoA = AMP + diphosphate + 4-coumaroyl-CoA
   note: natural substrates
   ids: KEGG R01616; MetaCyc 4-COUMARATE--COA-LIGASE-RXN; SABIO-RK 1761; BRENDA BR63
- no enzyme assigned: (E)-4-coumaroyl-CoA + H2O = 3S-(4-hydroxyphenyl)-3-hydroxy-propanoyl-CoA
   note: natural substrates
   ids: MetaCyc RXN-11244
- no enzyme assigned: 3S-(4-hydroxyphenyl)-3-hydroxy-propanoyl-CoA = 4-hydroxybenzaldehyde + acetyl-CoA
   note: natural substrates
   ids: MetaCyc RXN-13392
- benzaldehyde dehydrogenase (NAD+) (EC 1.2.1.28) [Homo sapiens ALDH1A1, ALDH1B1, ALDH3A1, ALDH3B1; Mus musculus Aldh1a1, Aldh1b1, Aldh3a1, Aldh3b1; Bacillus subtilis subsp. subtilis str. 168 yfmT]; aryl-aldehyde dehydrogenase (EC 1.2.1.29); aldehyde dehydrogenase (NAD+) (EC 1.2.1.3) [Homo sapiens ALDH1A1, ALDH1B1, ALDH3A2, ALDH3B2, ALDH7A1, ALDH9A1, ALDH2; Mus musculus Aldh1a1, Aldh1a7, Aldh1b1, Aldh3a2, Aldh3b2, Aldh3b3, Aldh7a1, Aldh9a1, Aldh2; Saccharomyces cerevisiae S288C ALD2, ALD3, HFD1; Arabidopsis thaliana ALDH22A1, ALDH2B4, ALDH2B7, ALDH2C4, ALDH3F1, ALDH3H1, ALDH3I1, ALDH7B4; Bacillus subtilis subsp. subtilis str. 168 ywdH, aldX, dhaS, aldY]; 4-hydroxybenzaldehyde dehydrogenase (NAD+) (EC 1.2.1.64) [Saccharomyces cerevisiae S288C HFD1]; salicylaldehyde dehydrogenase (EC 1.2.1.65); vanillin dehydrogenase (EC 1.2.1.67) [Bacillus subtilis subsp. subtilis str. 168 yfmT]; 4-hydroxybenzaldehyde dehydrogenase (NADP+) (EC 1.2.1.96): 4-hydroxybenzaldehyde + NAD+ + H2O = 4-hydroxybenzoate + NADH + H+
   note: natural substrates
   ids: KEGG R01293; MetaCyc HYDROXYBENZALDEHYDE-OXIDATION-NAD-RXN,RXN-13394_WOP; SABIO-RK 1508; BRENDA BR29420
- aldehyde dehydrogenase (NADP+) (EC 1.2.1.4) [Saccharomyces cerevisiae S288C ALD5, ALD6; Escherichia coli K-12 aldB]; aldehyde dehydrogenase [NAD(P)+] (EC 1.2.1.5) [Homo sapiens ALDH3A1, ALDH3B1; Mus musculus Aldh3a1, Aldh3b1; Saccharomyces cerevisiae S288C ALD4]; vanillin dehydrogenase (EC 1.2.1.67) [Bacillus subtilis subsp. subtilis str. 168 yfmT]; benzaldehyde dehydrogenase (NADP+) (EC 1.2.1.7) [Homo sapiens ALDH3A1, ALDH3B1; Mus musculus Aldh3a1, Aldh3b1]; 4-hydroxybenzaldehyde dehydrogenase (NADP+) (EC 1.2.1.96): 4-hydroxybenzaldehyde + NADP+ + H2O = 4-hydroxybenzoate + NADPH + 2 H+
   note: natural substrates
   ids: KEGG R01294; MetaCyc HYDROXYBENZALDEHYDE-OXIDATION-NADP-RXN,RXN-13394; SABIO-RK 1509; BRENDA BR51337
- 4-hydroxybenzoate 3-monooxygenase (EC 1.14.13.2); 4-hydroxybenzoate 3-monooxygenase [NAD(P)H] (EC 1.14.13.33): 4-hydroxybenzoate + NADPH + H+ + O2 = 3,4-dihydroxybenzoate + NADP+ + H2O
   note: NADH (ec 1.14.13.33, see R1296); natural substrates
   ids: KEGG R01298; MetaCyc 1.14.13.33-RXN,4-HYDROXYBENZOATE-3-MONOOXYGENASE-RXN; BRENDA BR36759
Gene names in square brackets are Swiss-Prot proteins with that EC number.